# Nitric oxide + Ammonia <=> Nitrous oxide + H2O
KEGG reaction R09809

[Equation]
Nitric oxide + Ammonia <=> Nitrous oxide + H2O

[Compounds]
  H2O (C00001, H2O)
  Ammonia (C00014, NH3)
  Nitric oxide (C00533, NO)
  Nitrous oxide (C00887, N2O)

[Substrate-product pairs]
  Nitric oxide / Nitrous oxide (RC02794)

[Pathways]
  Nitrogen metabolism (map00910)
  Metabolic pathways (map01100)
  Microbial metabolism in diverse environments (map01120)

[Enzymes]
  nitric oxide reductase [NAD(P)+, nitrous oxide-forming] (EC 1.7.1.14)

[Orthologs]
  fungal nitric oxide reductase (CYP55, K15877)

[Comment]
  incomplete reaction
